PPHLN1: pathway-derived functional interactions
Reactome functional interaction network. Organism: Homo sapiens.

PPHLN1 acts on [catalysis, same complex, shared input] H3-3A, H3C1, H3C15, H4C1.
PPHLN1 is functionally linked, without direction, to [same complex, shared input] ATF7IP, MORC2, MTREX, RBM7, SETDB1, ZCCHC8.
PPHLN1 is functionally linked, without direction, to [same complex] MPHOSPH8, TASOR.